Organism: Mus musculus
Source: MitoCarta3.0 (Rath et al. 2021, PMID:33174596)

Members (21):
- Acad9 (acyl-Coenzyme A dehydrogenase family, member 9): (inner membrane)
- Aifm1 (apoptosis-inducing factor, mitochondrion-associated 1): (inner membrane)
- Dmac1: (inner membrane)
- Dmac2: (inner membrane)
- Ecsit (ECSIT signalling integrator): (inner membrane)
- Foxred1 (FAD-dependent oxidoreductase domain containing 1): (inner membrane)
- Lyrm2 (LYR motif containing 2): (matrix)
- Ndufaf1: (inner membrane)
- Ndufaf2: (inner membrane)
- Ndufaf3: (inner membrane)
- Ndufaf4: (inner membrane)
- Ndufaf5: (inner membrane)
- Ndufaf6: (inner membrane)
- Ndufaf7: (inner membrane)
- Ndufaf8: (intermembrane space)
- Nubpl (nucleotide binding protein-like): (matrix)
- Timmdc1 (translocase of inner mitochondrial membrane domain containing 1): (inner membrane)
- Tmem126a (transmembrane protein 126A): (inner membrane)
- Tmem126b (transmembrane protein 126B): (inner membrane)
- Tmem186 (transmembrane protein 186): (inner membrane)
- Tmem70 (transmembrane protein 70): (inner membrane)

Mitochondrial pathway: CI assembly factors
Parent terms: is a Complex I
